Lysophosphatidic Acid LPA3 Signalling (SMP0063755, PW064745)

Organism: Homo sapiens
Category: Protein Pathway / Immunological; Gene Regulatory; Cytokine Signaling; Developmental Signaling; Kinase Signaling; Cellular Response

Summary
Lysophosphatidic acid (LPA) is a water-soluble phospholipid derivative and a potent signalling molecule that binds to six known lysophosphatidic acid receptors (LPARs), named LPA1-LPA6. All six receptors belong to the G protein-coupled receptor (GPCR) superfamily which initiates intracellular signalling cascades via four G protein classes differentiated by their α subunit type: Gαs, Gαi/o, Gαq/11, Gα12/13. GPCRs mediate a wide range of biological processes, including cell survival, proliferation, migration, and differentiation, vascular regulation, and cytokine release. Due to LPA's physiological importance, abnormal LPA signalling likely contributes to the pathophysiology of many diseases. LPA biosynthesis proceeds through two major pathways: (1) the conversion of lysophospholipids (e.g. LPC, LPE, LPS) into LPA via autotaxin (ATX/Enpp2) and (2) the conversion of phosphatidic acid (PA) into LPA via phospholipase A1 or A2 (PLA1/PLA2). The binding of LPA to an LPAR allosterically activates the heterotrimeric G protein by exchanging GDP for GTP at the G protein's alpha subunit. This results in the dissociation of a Gα-GTP monomer and a Gβγ dimer from the receptor which allows both complexes to begin signalling cascades via downstream effectors. LPA1 signalling has been implicated in important processes such as cell survival, proliferation, adhesion, migration, immune function, and myelination. This receptor can couple with the G proteins Gαi/o, Gαq/11, and Gα12/13. The Gαi/o subunit inhibits the enzyme adenylyl cyclase (AC) which catalyzes the production of the important secondary messenger 3',5'-cyclic AMP (cAMP) from adenosine triphosphate (ATP). Other downstream effectors of Gαi/o include the MAPK/ERK pathway, the PI3K/Akt pathway, and P13K/Rac signalling. The Gαq/11 subunit activates phospholipase C (PLC) which cleaves the membrane lipid phosphatidylinositol 4,5-bisphosphate (PIP2) into the secondary messengers inositol 1,4,5-trisphosphate (IP3) and diacylglycerol (DAG). IP3 diffuses through the cytoplasm to the ER and binds to the inositol 1,4,5-trisphosphate (Ins3P) receptor, releasing calcium from the endoplasmic reticulum into the cytoplasm. Both calcium and DAG activate the kinase activity of protein kinase C beta (PKC). Among many other functions, PKC activates NF-κB. This leads to increased antigen presentation and increased expression of pro-inflammatory cytokines, cell adhesion molecules, and chemotactic factors. The Gα12/13 subunit regulates cell motility and cytoskeletal remodelling by activating the Rho/ROCK and Rho/SRF pathways.

Reactions
1. Transport: Calcium [Endoplasmic Reticulum] => Calcium [Cytoplasm]; transporter: Inositol 1,4,5-trisphosphate receptor type 1 (ITPR1)
2. Adenosine triphosphate => cAMP + Pyrophosphate; catalysed by Adenylate cyclase type 1 (ADCY1); EC 4.6.1.1; in Cytoplasm
3. Gα_Guanosine diphosphate_Gβγ (Homo sapiens)_Lysophosphatidic acid receptor 3 (Homo sapiens) (LPAR3, GNB1, GNG2) => Guanosine triphosphate_Gα + Lysophosphatidic acid_Lysophosphatidic acid receptor 3 (Homo sapiens) (LPAR3) + Gβγ (GNB1, GNG2); in Cell Membrane
4. Water + phosphatidylinositol 4,5-bisphosphate => 1,2-diacyl-sn-glycerol + Inositol 1,4,5-trisphosphate; catalysed by 1-phosphatidylinositol 4,5-bisphosphate phosphodiesterase beta-1 (PLCB1); in Cell Membrane

Regulation
[Guanosine triphosphate:Gαi/o] inhibits (-) Adenylyl cyclase
Ras activates (+) RAF
[Guanosine triphosphate:Gαi/o] activates (+) PI3K
[Guanosine triphosphate:Gαi/o] activates (+) Ras
MEK activates (+) MAPK
RAC-alpha serine/threonine-protein kinase (AKT1) activates (+) NF-κB
RAF activates (+) MEK
PI3K activates (+) RAC-alpha serine/threonine-protein kinase (AKT1)
PI3K activates (+) Rac
[Guanosine triphosphate:Gαq/11] activates (+) PLC
Calcium activates (+) PKC
1,2-Diacyl-sn-glycerol activates (+) PKC
PKC activates (+) NF-κB
Gαs activates (+) Adenylyl cyclase
Lysophosphatidic acid activates (+) [Gα:Guanosine diphosphate:Gβγ:Lysophosphatidic acid receptor 3]
Inositol 1,4,5-trisphosphate activates (+) Inositol 1,4,5-trisphosphate receptor type 1 (ITPR1)

Linked pathways
Phospholipid Biosynthesis (SMP0000025) via Lysophosphatidic acid

Proteins
Gβ (GNB1, P62873); Ras; RAF; MEK; MAPK; Guanine nucleotide-binding protein G(s) subunit alpha isoforms XLas (GNAS, Q5JWF2); Lysophosphatidic acid receptor 3 (LPAR3, Q9UBY5); Gγ (GNG2, P59768); Inositol 1,4,5-trisphosphate receptor type 1 (ITPR1, Q14643); Adenylate cyclase type 1 (ADCY1, Q08828); RAC-alpha serine/threonine-protein kinase (AKT1, P31749); 1-phosphatidylinositol 4,5-bisphosphate phosphodiesterase beta-1 (PLCB1, Q9NQ66); PI3K; NF-κB; Rac; PLC; PKC; Gα; Gαi/o; Gαq/11; Adenylyl cyclase

Metabolites
1,2-diacyl-sn-glycerol; Adenosine triphosphate; Calcium; Guanosine diphosphate; Guanosine triphosphate; Inositol 1,4,5-trisphosphate; Lysophosphatidic acid; Pyrophosphate; Water; cAMP; phosphatidylinositol 4,5-bisphosphate

References
PMID 25593637, PMID 26594106, PMID 20055701, PMID 24643338, PMID 24482543, PMID 12853948, PMID 12690205, PMID 11118617